Candidate Homo sapiens genes, from OCR of the figure and alias matching: CCL2, IL10, TNF, IFNG, CD4

Caption: IL-27 tips the balance of immunity toward L. donovani survival. (A) L. donovani amastigotes invade hepatic macrophages (Kupffer cells). This event is followed by the invasion of leukocytes, neutrophils, monocytes, and T cells under the influence of chemotactic factors like CCL3, CCL2, and CXCL3 secreted by infected Kupffer cells. (B) These immunological reactions lead to the formation of a granuloma that is abundant in pro-inflammatory factors (IFN-γ, TNF-α, and RNI/ROS secreted by Th1 cells, NK cells, and CD8+ T cells); under such conditions L. donovani infection is resolved over time. (C) However, the abundance of IL-4 and IL-10 decreased iNOS expression, high production of IgG1/IgG2a ratio, and delayed maturation of granuloma, depletion of neutrophils results in high parasite load. (D) Elevated IL-10 secreted by Treg cells also contributes to L. donovani survival. (E) Splenic CD11chi MHC-IIhi DCs from L. donovani-infected C57BL/6 mice show high levels of IL-27. Similarly, L. donovani infection in BALB/c mice produces IL-27. In this case, CD8α+ and CD4+ DCs are the major producers. (F) In WSX-1−/− C57BL/6 mice, a potent Th1 cell-linked response exhibits a severe hepatic inflammation (showing necrosis and deposition of reticulin fiber and collagen) that eventually resolves. In this context, IL-27-linked signals may suppress the Th1 response directly or indirectly, which helps in the suppression of hepatic inflammation by modulating the function of CD4+ T cells. (G) IL-27 supports the IL-10 production by IFN-γ producing Th1 cells in a pathway that involves the induction of STAT-1, STAT-3, and NOTCH signaling. (H) The generation of CD4+ IL-10+ T cells by IL-27 requires the expression of c-Maf, ICOS, and IL-21. (I) IL-27 also alters methylation patterns in the IL-10-gene promoter in CD4+ T cells that increase IL-10 expression directly. (J) IL-27, along with IL-21, enhances the differentiation of IL-10 producing TR1 cells during VL.
Paper: Interleukin-27 Functional Duality Balances Leishmania Infectivity and Pathogenesis. Abdollah Jafarzadeh, et al. Front Immunol. 2020;11:1573. PMC7427467, Figure 5
Pathway figure: IL-27 tips the balance of immunity toward L
